DVL1
Type: protein
Organism: Homo sapiens
Identifier: O14640
Protein name: Segment polarity protein dishevelled homolog DVL-1

Curated causal relations that act on it:
WNT3A (Protein Wnt-3a) up-regulates the activity of DVL1 (indirect).
  Evidence (PMID 18772438; Homo sapiens): Wnt3a stimulates the formation of phosphatidylinositol 4,5-bisphosphates [ptdins (4,5)p2] through frizzled and dishevelled, the latter of which directly interacted with and activated pip5ki.

WNT5A (Protein Wnt-5a) up-regulates the activity of DVL1 (indirect).
  Evidence (PMID 21078818; Homo sapiens): Common mechanism that involves their wnt-dependent coupling to the frizzled (fzd) coreceptor and recruitment of shared components, including dishevelled (dvl), axin, and glycogen synthase kinase 3 (gsk3).

FZD1 (Frizzled-1) up-regulates the activity of DVL1 by binding.
  Evidence (PMID 22944199; Homo sapiens): When canonical wnts bind to their respective fzd receptors, heterotrimeric g-proteins and dsh get activated and lead to the recruitment of axin to the fzd co-receptor lrp.

FZD2 (Frizzled-2) up-regulates the activity of DVL1 by binding.
  Evidence (PMID 23151663; Homo sapiens): Upon ligand binding, DVL proteins are recruited to Frizzled receptors at the plasma membrane and co-recruit cytoplasmic transducers, such as Axin, CK1 and GSK3 binding protein (GBP), presumably along with their partners, to promote ?-catenin-dependent signalling.

FZD3 (Frizzled-3) up-regulates the activity of DVL1 by binding.
  Evidence (PMID 22944199; Homo sapiens): When canonical wnts bind to their respective fzd receptors, heterotrimeric g-proteins and dsh get activated and lead to the recruitment of axin to the fzd co-receptor lrp.

FZD4 (Frizzled-4) up-regulates the activity of DVL1 by binding.
  Evidence (PMID 27096005; Homo sapiens): Through study of FZD4 and its associated ligand Norrin, we report that a minimum of three residues distal to the KTXXXW motif in the C-terminal tail of Frizzled-4 are essential for DVL recruitment and robust Lef/Tcf-dependent transcriptional activation in response to Norrin.

FZD5 (Frizzled-5) up-regulates the activity of DVL1 by binding.
  Evidence (PMID 23151663; Homo sapiens): Upon ligand binding, DVL proteins are recruited to Frizzled receptors at the plasma membrane and co-recruit cytoplasmic transducers, such as Axin, CK1 and GSK3 binding protein (GBP), presumably along with their partners, to promote ?-catenin-dependent signalling.

FZD6 (Frizzled-6) up-regulates the activity of DVL1 by binding.
  Evidence (PMID 22944199; Homo sapiens): When canonical wnts bind to their respective fzd receptors, heterotrimeric g-proteins and dsh get activated and lead to the recruitment of axin to the fzd co-receptor lrp.

FZD7 (Frizzled-7) up-regulates DVL1 by binding.
  Evidence (PMID 22179044): In non-canonical Wnt signalling, Wnt proteins bind Fzd and glypican-4, to activate Dsh at the cell membrane, leading to activation of Rho and JNK

Frizzled (protein family: FZD9, FZD6, FZD7, FZD5, FZD2, FZD8, FZD3, FZD4, FZD10, FZD1) up-regulates DVL1 by binding.
  Evidence (PMID 19279717): Wnt signaling is transduced through Fz independent of LRP5/6 leading to the activation of Dsh.
  Evidence (PMID 19279717): After binding of Wnt to the receptor complex, the signal is transduced to cytoplasmic phosphoprotein Dishevelled (Dsh/Dvl), and studies have uncovered that Dsh can directly interact with Fz

Frizzled (protein family: FZD9, FZD6, FZD7, FZD5, FZD2, FZD8, FZD3, FZD4, FZD10, FZD1) up-regulates the activity of DVL1 by binding.
  Evidence (PMID 22944199; Homo sapiens): When canonical wnts bind to their respective fzd receptors, heterotrimeric g-proteins and dsh get activated and lead to the recruitment of axin to the fzd co-receptor lrp.

LRP5 (Low-density lipoprotein receptor-related protein 5) up-regulates the activity of DVL1 by binding.
  Evidence (PMID 23209147; Homo sapiens): The Wnt–FZD–LRP5/6 trimeric complex recruits Dishevelled (DVL) and Axin through the intracellular domains of FZD and LRP5/6, resulting in inhibition of β-catenin phosphorylation and thus ensuing β-catenin stabilization.

LRP6 (Low-density lipoprotein receptor-related protein 6) up-regulates the activity of DVL1 by binding.
  Evidence (PMID 23209147; Homo sapiens): The Wnt–FZD–LRP5/6 trimeric complex recruits Dishevelled (DVL) and Axin through the intracellular domains of FZD and LRP5/6, resulting in inhibition of β-catenin phosphorylation and thus ensuing β-catenin stabilization.

RYK (Inactive tyrosine-protein kinase RYK) up-regulates DVL1 by binding.
  Evidence (PMID 15454084; Homo sapiens): Ryk also binds to dishevelled, through which it activates the canonical wnt, providing a link between wnt and dishevelled.

SDC4 (Syndecan-4) up-regulates DVL1 by binding.
  Evidence (PMID 23151663; Homo sapiens): Like other wnt co-receptors, syndecan 4 directly interacts with dvl during pcp 1.

SMAD1 (SMAD family member 1) up-regulates DVL1 by binding.
  Evidence (PMID 16621789; Homo sapiens): These results identify a potential mechanism whereby bmp-2 antagonizes wnt signaling in osteoblast progenitors by promoting an interaction between smad1 and dvl-1 that restricts beta-catenin activation.

CSNK1E (Casein kinase I isoform epsilon) up-regulates the activity of DVL1 by phosphorylation at Ser139 (DNETGTEsMVSHRRE), Ser142 (TGTESMVsHRRERAR).
  Evidence (PMID 16965538; Homo sapiens): Phenotypic analysis of mutant mDvl-1 indicates that phosphorylation of these sites stimulates the Dvl-activated beta-catenin-dependent Wnt signaling pathway in both cell culture and in Xenopus development.

ANAPC2 (Anaphase-promoting complex subunit 2) down-regulates DVL1 by binding.
  Evidence (PMID 19805045; Homo sapiens): We now report that the anaphase-promoting complex (apc/c) recognizes a d-box motif of dvl and ubiquitylates dvl on a highly conserved lysine residue.We now report that expression of the apc/c subunit anapc2 activates the apc/c-dependent degradation of dvl by disrupting canonical wnt signaling.

KLHL12 (Kelch-like protein 12) destabilizes DVL1 by binding.
  Evidence (PMID 16547521; Homo sapiens, HEK-293 cell): KLHL12 recruits Dsh to Cullin-3 for protein degradation. In vitro ubiquitination of Dsh3 by KLHL12–Cullin-3–Roc1. The E3 ligase complex was obtained by transfection of HEK293T cells . We show that the BTB-containing protein KLHL12 negatively regulates Dsh function by recruiting a pool of Dsh to the Cullin-3 ligase scaffold, thereby promoting its ubiquitination and degradation.

WWTR1 (WW domain-containing transcription regulator protein 1) down-regulates DVL1 by binding.
  Evidence (PMID 22153608; Homo sapiens; Activation of Wnt signaling induces the hyperphosphorylation of Dishevelled (DVL), and this, via a poorly understood mechanism, ultimately leads to a rise in beta-Catenin levels and to the activation of beta-Catenin target genes.): Taz binds to dvl proteins, thereby inhibiting dvl phosphorylation by casein kinase 1-delta and -epsilon kinases (ck1d/e), thus promoting beta-catenin degradation.

YAP1 (Transcriptional coactivator YAP1) down-regulates DVL1 by binding.
  Evidence (PMID 23178811; Homo sapiens): Yap restricts elevated wnt independently of the axinapcgsk-3beta complex partly by limiting the activity of dishevelled (dvl).

Cullin 3-RBX1-Skp1 (complex: RBX1, SKP1, CUL3) destabilizes DVL1 by polyubiquitination.
  Evidence (PMID 16547521; Homo sapiens, HEK-293 cell): KLHL12 recruits Dsh to Cullin-3 for protein degradation. In vitro ubiquitination of Dsh3 by KLHL12–Cullin-3–Roc1. The E3 ligase complex was obtained by transfection of HEK293T cells . We show that the BTB-containing protein KLHL12 negatively regulates Dsh function by recruiting a pool of Dsh to the Cullin-3 ligase scaffold, thereby promoting its ubiquitination and degradation.

HECW1 (E3 ubiquitin-protein ligase HECW1) destabilizes DVL1 by ubiquitination.
  Evidence (PMID 14684739; Mus musculus, Neuro-2a cell): We have also found that NEDL1 targets Dishevelled-1 (Dvl1) for ubiquitination-mediated degradation and that mutant (but not wild-type) SOD1 affects the function of Dvl1.

INVS (Inversin) down-regulates DVL1 by ubiquitination.
  Evidence (PMID 15852005; Homo sapiens): Inversin inhibits the canonical wnt pathway by targeting cytoplasmic dishevelled (dsh or dvl1) for degradation